Organism: Homo sapiens

Complexes listed under this subunit:
DCUN1D3 x2, [this subunit] x2 [PDB; PDB:4gba]

Subunit: UBE2F